# MED19
Organism: Homo sapiens
Identifier: A0JLT2
Protein name: Mediator of RNA polymerase II transcription subunit 19

Regulation collected from pathway and interaction resources:
- Binding partners, no direction known: CCNC [HINT, SPIKE; PMID 15175163, 33961781, 35271311, 17145710]; CDK19 [HINT, SPIKE; PMID 15175163, 32707033, 33961781, 35271311, 17145710]; CDK8 [HINT, SPIKE; PMID 15175163, 21729782, 29568061, 32707033, 33961781, 35271311, 17145710]; DCK [HPRD, SPIKE; PMID 16169070]; DHRS7B [HPRD, SPIKE; PMID 16169070, 17145710]; ELL2 [HINT, SPIKE; PMID 15175163, 21729782, 17145710]; MED1 [HINT, SPIKE; PMID 14576168, 14638676, 15175163, 21729782, 33961781, 35271311, 17145710]; MED10 [HINT, SPIKE; PMID 12584197, 14576168, 14638676, 15175163, 21729782, 24882805, 33707221, 33902107, 33958484, 33961781, 35271311, 36201575, 17145710]; MED11 [HINT, SPIKE; PMID 14576168, 14638676, 15175163, 21729782, 33961781, 35271311, 17145710]; MED12 [HINT, SPIKE; PMID 14576168, 15175163, 21729782, 33961781, 35271311, 17145710]; MED13 [HINT, SPIKE; PMID 14576168, 15175163, 21729782, 33961781, 35271311, 17145710]; MED13L [HINT, SPIKE; PMID 15175163, 21729782, 33961781, 35271311, 17145710]; MED14 [HINT, SPIKE; PMID 14576168, 15175163, 21729782, 33707221, 33902107, 33958484, 33961781, 35271311, 36201575, 17145710]; MED15 [HINT, SPIKE; PMID 15175163, 21729782, 33961781, 35271311, 17145710]; MED16 [HINT, SPIKE; PMID 14576168, 15175163, 21729782, 33961781, 35271311, 17145710]; MED17 [HINT, HPRD, SPIKE; PMID 12584197, 14576168, 14638676, 15175163, 21729782, 33961781, 35271311, 17145710]; MED18 [HINT, SPIKE; PMID 14576168, 15175163, 21729782, 33961781, 35271311, 17145710]; MED20 [HINT, SPIKE; PMID 14576168, 15175163, 21729782, 25281560, 33961781, 35271311, 17145710]; MED21 [HINT, SPIKE; PMID 14576168, 15175163, 21729782, 33902107, 33958484, 33961781, 35271311, 36201575, 17145710]; MED22 [HINT, SPIKE; PMID 14576168, 14638676, 15175163, 33961781, 35271311, 17145710]; MED23 [HINT, SPIKE; PMID 15175163, 21729782, 33961781, 35271311, 17145710]; MED24 [HINT, SPIKE; PMID 14576168, 15175163, 33961781, 35271311, 17145710]; MED25 [HINT, SPIKE; PMID 14576168, 15175163, 21729782, 33961781, 35271311, 17145710]; MED26 [HINT, SPIKE; PMID 14576168, 15175163, 21729782, 33961781, 17145710]; MED27 [HINT, HPRD, SPIKE; PMID 12584197, 14576168, 15175163, 21729782, 33961781, 35271311, 17145710]; MED29 [HINT, IntAct, SPIKE; PMID 14576168, 14638676, 15175163, 21729782, 24882805, 33961781, 35271311, 17145710]; MED30 [HINT, SPIKE; PMID 14576168, 15175163, 33961781, 35271311, 17145710]; MED31 [HINT, HPRD, SPIKE; PMID 12584197, 14576168, 15175163, 21729782, 33961781, 35271311, 17145710]; MED4 [HINT, SPIKE; PMID 14576168, 14638676, 15175163, 21729782, 25281560, 33961781, 35271311, 17145710]; MED6 [HINT, SPIKE; PMID 14576168, 15175163, 21729782, 33961781, 35271311, 17145710]
- Binding partners, no direction known: MED7 [HINT, SPIKE; PMID 14576168, 15175163, 21729782, 33958484, 33961781, 35271311, 36201575, 17145710]; MED8 [HINT, HPRD, SPIKE; PMID 14576168, 14638676, 15175163, 33961781, 35271311, 12584197, 17145710]; MED9 [HINT, HPRD, SPIKE; PMID 14638676, 15175163, 21729782, 33961781, 35271311, 17145710]; NFKBIA [HPRD, SPIKE; PMID 16169070]; POLR2A [HINT, SPIKE; PMID 15175163, 21729782, 33707221, 33961781, 35271311, 17145710]; POLR2B [HINT, SPIKE; PMID 15175163, 21729782, 35271311, 17145710]; POLR2C [HINT, SPIKE; PMID 15175163, 21729782, 35271311, 17145710]; POLR2D [HINT, SPIKE; PMID 15175163, 21729782, 35271311, 17145710]; POLR2E [HINT, SPIKE; PMID 15175163, 21729782, 35271311, 17145710]; POLR2F [HINT, SPIKE; PMID 15175163, 21729782, 17145710]; POLR2G [HINT, SPIKE; PMID 15175163, 21729782, 17145710]; POLR2H [HINT, SPIKE; PMID 15175163, 21729782, 17145710]; POLR2I [HINT, SPIKE; PMID 15175163, 21729782, 17145710]; POLR2J [HINT, SPIKE; PMID 15175163, 21729782, 17145710]; POLR2L [HINT, SPIKE; PMID 15175163, 21729782, 17145710]; RADIL [HPRD, SPIKE; PMID 16169070]

Intercellular roles and location: intracellular